Organism: Homo sapiens

Regulation collected from pathway and interaction resources:
AHR (Aryl hydrocarbon receptor) induces transcription of [this gene product] [ExTRI, GEREDB, Pavlidis2021; PMID 17569794, 22531821]
FOXP3 (Forkhead box protein P3) regulates transcription of [this gene product] [HTRIdb; PMID 20554955]
Small molecules without a cited paper, each acts on [this gene product]: 30323, 31703, 3385 [CancerDrugsDB]
Binding partners, no direction known: CBR3 [HINT, IntAct; PMID 26496610, 33961781]; ERCC8 [HPRD, SPIKE; PMID 16169070]; PRKAB1 [HINT, SPIKE; PMID 17353931, 20562859, 17145710]

Intercellular roles and location: intracellular, receptor

Target: CBR1
Identifier: P16152
Protein name: Carbonyl reductase [NADPH] 1